Pathway figure: Human EGF signaling pathway (reprinted from Biocarta [])
Paper: Epidermal Growth Factor Signaling towards Proliferation: Modeling and Logic Inference Using Forward and Backward Search. Adrián Riesco, et al. Biomed Res Int. 2017;2017:1809513. PMC5278199, Figure 1
Automatic matches of the figure's words to Homo sapiens gene names (unchecked): EGF, SOST, SHE, GRB2, RAF1, STAT3, CAT, ELK1, SRF
